KMT2D (myeloid/lymphoid or mixed-lineage leukemia 2)
Signalling relations curated in SPIKE. Organism: Homo sapiens.

Member of: MLL1/2-COMPASS (complex); MLLs (family)
Upstream: ATM regulates (effect not stated) KMT2D by phosphorylation [Matsuoka 2007, PMID 17525332]
Downstream: KMT2D activates (+) the regulation of MMP9 by NFkB by translational regulation, acting on RELB [Robert 2009, PMID 19219072]
Downstream: KMT2D activates (+) H3 by methylation, acting on H3C7. H3K4 methylation [Robert 2009, PMID 19219072]
Interacts with: RBBP5 (Y2H) [PMID 17145710]; SMAD9 (Y2H) [PMID 15231748]; SMAD1 (Y2H) [PMID 15231748]; WDR5B (Y2H) [PMID 17145710]; ASH2L (Y2H) [PMID 17145710]; ESR1 (Y2H) [PMID 16603732, 17145710]; PYGO2 [PMID 20937768]; CXXC1 (IP) [PMID 18082152]